Curated chemical-gene interactions, Comparative Toxicogenomics Database
Organism: Homo sapiens

The compound analog binds to protein:
- DRD1, DRD2, DRD3, DRD5 (PMID 16539400)

Compound: Phenethylamines (MeSH D010627)
